Regulon: glnA regulon
Species: Trichodesmium erythraeum IMS101
Database: RegPrecise 3
Biological process: Nitrogen assimilation
Effector: L-glutamine
Regulator family: RF01739
Regulog: glnA - Cyanobacteria
Regulator type: RNA regulatory element
Size: 1 genes in 1 operons
Method: comparative genomics reconstruction; positions are relative to the first gene's start codon

Regulated operons:
- IF17. Element: AAGCGTTCATCTTCT... at -86 (score 39.7). Genes: IF17 (Tery_3029): Glutamine synthetase inactivating factor IF17.
